CTP biosynthesis via de novo pathway in Pectobacterium atrosepticum (strain SCRI 1043 / ATCC BAA-672) (Erwinia carotovora subsp. atroseptica)

Class: Pyrimidine metabolism

Sub-pathway: UDP from UMP (UMPK route)
Step 1 of 1: Uridylate kinase, gene pyrH (ECA1033), UniProt Q6D8E1, EC 2.7.4.22
  UMP + ATP = UDP + ADP [RHEA:24400]
  Regulation: Allosterically activated by GTP. Inhibited by UTP.
  Location: Cytoplasm
  Function: Catalyzes the reversible phosphorylation of UMP to UDP.
  Evidence for the pathway: by sequence model

Sub-pathway: CTP from UDP
Step 2 of 2: CTP synthase, gene pyrG (ECA3567), UniProt Q6D181, EC 6.3.4.2
  UTP + L-glutamine + ATP + H2O = CTP + L-glutamate + ADP + phosphate + 2 H(+) [RHEA:26426]
  L-glutamine + H2O = L-glutamate + NH4(+) [RHEA:15889]
  UTP + NH4(+) + ATP = CTP + ADP + phosphate + 2 H(+) [RHEA:16597]
  Regulation: Allosterically activated by GTP, when glutamine is the substrate; GTP has no effect on the reaction when ammonia is the substrate. The allosteric effector GTP functions by stabilizing the protein conformation that binds the tetrahedral intermediate(s) formed during glutamine hydrolysis. Inhibited by the product CTP, via allosteric rather than competitive inhibition.
  Function: Catalyzes the ATP-dependent amination of UTP to CTP with either L-glutamine or ammonia as the source of nitrogen. Regulates intracellular CTP levels through interactions with the four ribonucleotide triphosphates.
  Evidence for the pathway: by sequence model
